MNXR175141: xenobiotic-transporting ATPase

Reaction: premithramycin A4 (MNXM108195) [side 1] + H(+) (MNXM1) [side 2] + ADP (MNXM40333) [side 2] + phosphate (MNXM9) [side 2] = premithramycin A4 (MNXM108195) [side 2] + ATP (MNXM3) [side 2] + H2O (WATER) [side 2]
Mass and charge balanced. Transport between compartments.
Compounds:
- premithramycin A4 (MNXM108195; metacycM:CPD-14350), C40H56O18, charge 0, SMILES CO[C@H](C(=O)[C@@H](O)[C@@H](C)O)[C@@H]1CC2=C(C(=O)[C@H]1O[C@H]1C[C@@H](O[C@H]3C[C@@H](O[C@H]4C[C@](C)(O)[C@H](O)[C@@H](C)O4)[C@@H](O)[C@@H](C)O3)[C@H](O)[C@@H](C)O1)C(O)=C1C(=C2)C=C(O)C(C)=C1O
- H(+) (MNXM1; mnx:PROTON), H, charge 1, SMILES [H+]
- ADP (MNXM40333; chebi:456216), C10H12N5O10P2, charge -3, SMILES NC1=NC=NC2=C1N=CN2[C@@H]1O[C@H](COP(=O)([O-])OP(=O)([O-])[O-])[C@@H](O)[C@H]1O
- phosphate (MNXM9; chebi:43474), HO4P, charge -2, SMILES [H]OP(=O)([O-])[O-]
- ATP (MNXM3; chebi:30616), C10H12N5O13P3, charge -4, SMILES NC1=NC=NC2=C1N=CN2[C@@H]1O[C@H](COP(=O)([O-])OP(=O)([O-])OP(=O)([O-])[O-])[C@@H](O)[C@H]1O
- H2O (WATER; mnx:WATER), H2O, charge 0, SMILES [H]O[H]
EC numbers: 3.6.3.44 (Transferred entry: 7.6.2.2)

The same reaction in each source database:
- ModelSEED rxn18839 (xenobiotic-transporting ATPase; 3.6.3.44-RXN.ce.metaexp.CPD-14350_CPD-14350; ATP phosphohydrolase (steroid-exporting); ATP phosphohydrolase (xenobiotic-exporting); MDR protein; P-glycoprotein; PDR protein; multidrug-resistance protein; pleiotropic-drug-resistance protein; steroid-transporting ATPase): H2O [inside] + ATP [inside] + premithramycin A4 [inside] = ADP [inside] + Phosphate [inside] + H+ [inside] + premithramycin A4 [outside]
